# ytxK

Organism: Bacillus subtilis 168
Source: DBTBS 4.1

Genes
Genes Synonyms Direction Genome position Function COG ID
ytxK ythI - 3016646..3017635 COG0827L

Operon evidence: Genome analysis
Reference: Grundy FJ, et al. (1993)

Promoters

No Data

Terminator

Terminator sequence Absolute position Position from stop codon Free energy [kcal/mol] Downstream of
TAAAAGCAGCTTAGACAGCCGTATGAGGTCGATGCCTAAGCTGCTTTTATTTATGCTTT
     >>>>>>>>>>>>>>>      <<<<<<<<<<<<<<<<<<
3016596..3016634
12..50
-19.8
ytxK
